MNXR204964: reaction in the MetaNetX namespace

Reaction: N-retinylidene-N-retinylethanolamine + H2O = sn-glycerol 3-phosphocholine + R total
Not balanced or not checked.

The same reaction in each source database:
- VMH GLYCPCHOLAH: Water + 2-Acyl-Sn-Glycero-3-Phosphocholine => h + R total + sn-Glycero-3-phosphocholine
